Caption: A) Imd signaling pathway. Transmembrane receptors PGRP-LCs and intracellular receptor PGRP-LE sense the diaminopimelic-containing peptidolglycan of Gram-positive bacteria and Bacillus. The receptor molecules multimerize upon activation and transmit the signal to the adaptor molecule IMD. IMD activation recruits dFADD which recruits a caspase, DREDD. Activation of DREDD leads to polyubiquitination of IMD. TAK1 binds to the polyubiquitin chain and is responsible for the assembly and activation of the IKK complex (IKKβ and IKKγ). The IKK complex mediates the phosphorylation of Relish. Phosphorylated Relish is subsequently cleaved by DREDD, leaving the C-terminal ankyrin repeats in the cytosol. The N-terminal DNA binding domain of Relish translocates to the nucleus and regulates transcription of effector molecules such as diptericin and diptericinB. B) Toll signaling pathway. Toll pathway responds to Gram-positive bacteria and fungi infections. Lys-type peptidoglycan on bacteria cell wall is detected by PGRP-SA, PGRP-SD and GNBP-1. GNBP-3 detects β-glucan on fungal cell wall. Protease Persephone can also sense foreign proteolytic activities result from fungal infection. Both signals from bacteria and fungi are integrated into the same proteolytic cascade and thus lead to the activation of the Toll ligand, Spätzle. Spätzle binds to the Toll receptors and transduce the signals to Cactus-Dif through Toll-induced-signaling complex which contains MyD88, Tube and Pelle. Cactus is phosphorylated and cleaved from Dif, allowing Dif to translocate into nucleus and regulate the transcription of effector genes. The point at which viruses interact with each of these pathways is currently unresolved.
Paper: Insect antiviral innate immunity: pathways, effectors, and connections. Megan B. Kingsolver, et al. J Mol Biol. ;425(24):4921-4936. PMC4007215, F3
Pathway figure: Insect antiviral innate immunity: pathways, effectors, and connections
